Isoandrocymbine (cpd16515) in ModelSEED biochemistry

formula C21H26NO5, charge 1, mass 371.0; SMILES COC1=C[C@]23CC[NH+](C)[C@@H](CCc4cc(O)c(OC)c(OC)c42)C3=CC1=O; InChIKey IJGDMFUAWANQSX-YXWRBFHGSA-O

KEGG C16708

Formed in:
- (S)-Autumnaline <=> 2 H+ + Isoandrocymbine (rxn12094)
Consumed in:
- S-Adenosyl-L-methionine + Isoandrocymbine <=> S-Adenosyl-homocysteine + H+ + O-Methylandrocymbine (rxn12095, EC 2.1.1.-)